# DAB1
Type: protein
Organism: Homo sapiens
Identifier: O75553
Protein name: Disabled homolog 1

Curated causal relations that act on it:
1. SRC (Proto-oncogene tyrosine-protein kinase Src) up-regulates the activity of DAB1 by phosphorylation at Tyr232 (SQKKEGVyDVPKSQP), Tyr220 (PETEENIyQVPTSQK), Tyr185 (KQCEQAVyQTILEED), Tyr198 (EDVEDPVyQYIVFEA).
  Evidence (PMID 11279201; Mus musculus, neuron): Dab1 is rapidly phosphorylated when neurons isolated from embryonic brains are stimulated with Reelin, and several tyrosines have been implicated in this response. Mice with phenylalanine substitutions of all five tyrosines (Tyr(185), Tyr(198), Tyr(200), Tyr(220), and Tyr(232)) exhibit a reeler phenotype, implying that tyrosine phosphorylation is critical for Dab1 function. Here we report that, although Src can phosphorylate all five tyrosines in vitro, Tyr(198) and Tyr(220) represent the major sites of Reelin-induced Dab1 phosphorylation in embryonic neurons.
2. TOP2B (DNA topoisomerase 2-beta) increases the expression of DAB1 by transcriptional regulation (indirect).
  Evidence (PMID 24463367; Homo sapiens): While Top2a is essential in proliferating cells and has been linked to DNA replication and chromosome condensation/segregation, Top2b has been clearly indicated in regulating gene expression (e.g. Reln, Dab1, Catna2, Cdh13, Sst, Pbx3, and Epha7) during brain development
3. SOCS4 (Suppressor of cytokine signaling 4) destabilizes DAB1 by binding.
  Evidence (PMID 24210661; Chlorocebus aethiops, COS-7 cell): SOCS7 promotes Dab1 polyubiquitylation and degradation. SOCS7-CRL5 complexes stimulate the ubiquitylation and turnover of Dab1. SOCS7, a CRL5 substrate adaptor protein, is also required for neocortical layering. SOCS7-CRL5 complexes stimulate the ubiquitylation and turnover of Dab1.
4. PTPRG (Receptor-type tyrosine-protein phosphatase gamma) down-regulates the activity of DAB1 by dephosphorylation at Tyr198 (EDVEDPVyQYIVFEA).
  Evidence (PMID 25624455; in vitro): PTPRG activation by the P1-WD peptide affected the tyrosine phosphorylation of several signaling molecules. Data analysis identified 31 molecules whose phosphorylation was modified in a statistically significant manner (Table I). inhibition of ABL1, BMX, BTK, DAB1, ITGB1, JAK2, KDR, KIT, LIMK1, MET, PDGFRB, SHC1, and VCL correlates with tyrosine dephosphorylation. In contrast, SRC inhibition correlates with hyperphosphorylation of the inhibitory Tyr530 residue and with dephosphorylation of the activatory Tyr419. Moreover, CDK2 and CTTN inhibition correlates with a hyperphosphorylation of the inhibitory Tyr15 and Tyr470, respectively. In contrast, a subgroup of 13 proteins, including BLNK, DOK2, ERBB2, GRIN2B, INSR, PDGFRA, PRKCD, PXN, STAT1, STAT2, STAT3, STAT5A, and ZAP70, appears to be activated by PTPRG activity.
5. FYN (Tyrosine-protein kinase Fyn) down-regulates the activity of DAB1 by phosphorylation.
  Evidence (PMID 21534960; Homo sapiens): Tyrosine phosphorylation of Dab1 by Fyn inhibits its interaction with APP, while increasing its interaction with Fyn.
6. CUL5 (Cullin-5) destabilizes DAB1 by polyubiquitination.
  Evidence (PMID 24210661; Chlorocebus aethiops, COS-7 cell): SOCS7 promotes Dab1 polyubiquitylation and degradation. SOCS7-CRL5 complexes stimulate the ubiquitylation and turnover of Dab1. SOCS7, a CRL5 substrate adaptor protein, is also required for neocortical layering. SOCS7-CRL5 complexes stimulate the ubiquitylation and turnover of Dab1.